DNA mismatch repair protein MutS (mutS, b2733, UniProt P23909)

Organism: Escherichia coli K-12 MG1655
General function: regulation of DNA recombination
Specific function: This protein is involved in the repair of mismatches in DNA. It is possible that it carries out the mismatch recognition step. This protein has a weak ATPase activity.

Gene Ontology:
Function: adenine/cytosine mispair binding; ADP binding; ATP binding; ATPase activity; cellular response to DNA damage stimulus; cytosol; damaged DNA binding; DNA binding, bending; DNA-dependent ATPase activity; identical protein binding; mismatch repair; mismatch repair complex; mismatched DNA binding; regulation of DNA recombination